Automatic matches of the figure's words to Homo sapiens gene names (unchecked): PDC, CCL19, CCR7, CCR5, FCER1A, CD4, CCR10, TH, AHR

Caption: Cellular and molecular scheme for an adaptive immune axis leading to acute lung disease after viral infection. Viral infection activates two major immune pathways. (A) In one of these pathways, viruses cause AEC and pDC production of type-I IFN. Subsequent IFNAR signaling leads to upregulation of FcεRIα expression on resident lung cDCs. In turn, FcεRI activation by viral antigen and antiviral IgE leads to production of CCL28 and recruitment of CCR10-expressing IL-13-producing Th2 cells to the lung. Persistent IL-13 production drives differentiation of AEC precursors towards mucous cells (MCM) and airway smooth muscle cells to become more reactive to contractile agonists (AHR). (B) In another pathway, viral infection also leads to maturation of lung cDCs that use CCL5-CCR5 and CCL19/21-CCR7 interactions to migrate to regional lymph nodes. In the nodes, these cDCs regulate MHC Class I-dependent generation of CD8+ cytotoxic T cells as well as MHC Class II-dependent production of CD4+ Th cells and consequent B cell production of virus-specific IgE. This IgE is thereby available to participate in FcεRI signaling in the pathway described in (A). Modified from .
Paper: Immune Pathways for Translating Viral Infection into Chronic Airway Disease. Michael J. Holtzman, et al. Adv Immunol. ;102:245-276. PMC3010226, F2
Pathway figure: Cellular and molecular scheme for an adaptive immune axis leading to acute lung disease after viral infection
